Organism: Bos taurus
Type: enzyme
General function: Secondary metabolites biosynthesis, transport and catabolism

## Associated metabolites
Iron; Heme

Protein: Cytochrome P450, family 2, subfamily R, polypeptide 1 (gene CYP2R1, UniProt Q0P5I1, BMDBP01475)